Relations of Homo sapiens ADPGK in HumanCyc, through Pathway Commons
These relations were computed from reaction records, so a cited paper may support only one of the underlying steps.

ADPGK catalyses a step that follows the step catalysed by AGL [PMID 2961257, 9691087, 22219026, 23168256]; AK1; AK2 [PMID 5484814, 6182143, 22219026, 23168256]; AK3; AK4; AK5 [PMID 10215863]; AK7; AK8; G6PC1 [PMID 8211187]; G6PC2 [PMID 14722102]; G6PC3 [PMID 12965222]; GAA [PMID 5466143]; GANC; GBA1; GBA2 [PMID 11489889, 17105727, 22219026, 23168256]; GBA3 [PMID 11389701, 11784319, 12594539, 20728381, 22219026, 23168256]; GLA; GLB1; GLB1L3; GUK1 [PMID 8663313]; LCT [PMID 6786877, 12594539]; MGAM [PMID 4743896, 6814909]; NADK [PMID 11594753, 22219026, 23168256]; NAXD [PMID 21994945]; NME1 [PMID 9924799].
ADPGK catalyses a step that follows the step catalysed by NME2 [PMID 9924799]; NME2P1; NME3; NME4 [PMID 9098850]; NME5; NME6; NME7; SGSH; SI [PMID 807575].
ADPGK catalyses a step that precedes the step catalysed by AK1; AK2 [PMID 5484814, 6182143, 22219026, 23168256]; AK3; AK4; AK5 [PMID 10215863]; AK7; AK8; AMPD1 [PMID 1429593, 9857047, 22219026, 23168256]; AMPD2 [PMID 1429593, 7646062, 9857047, 15646034, 22219026, 23168256]; AMPD3 [PMID 1429593, 9857047, 22219026, 23168256]; G6PC1 [PMID 8211187]; G6PC2 [PMID 14722102]; G6PC3 [PMID 12965222]; G6PD [PMID 5666113, 8119488, 10745013, 22219026, 23168256, 24066844]; GNPDA1; GNPDA2; GNPNAT1; ISYNA1 [PMID 15024000]; NT5C1A [PMID 8967393, 11133996]; NT5C1B [PMID 11690631, 12750059, 22219026, 23168256]; NT5C2; NT5C3A; NT5E; PGM1 [PMID 2533352, 4829444, 7902568, 22219026, 22492991, 23168256 and 1 more]; PGM2 [PMID 2533352].
ADPGK controls consumption of 2-ammonio-2-deoxy-D-glucopyranose; ADP(3-) [PMID 22219026, 23168256]; D-glucopyranose.
ADPGK controls production of 2-ammonio-2-deoxy-D-glucopyranose 6-phosphate(1-); D-glucopyranose 6-phosphate; adenosine 5'-monophosphate(2-) [PMID 22219026, 23168256].